Complex: BCL2L1-TP53 complex
Species: Homo sapiens
Database: CORUM
Synonyms: p53-BCL2 complex
Functions: mitochondrion; apoptotic process
Cell line: H1299 cells
Purification: anti bait coimmunoprecipitation
Reference: PMID 12667443

Subunits (2):
- BCL2L1 (BCL2 like 1): Bcl-2-like protein 1
- TP53 (tumor protein p53): Cellular tumor antigen p53
